Pathway figure: PD-1 and LAG-3 Checkpoint Blockade: Potential Avenues for Therapy in B-Cell Lymphoma
Paper: PD-1 and LAG-3 Checkpoint Blockade: Potential Avenues for Therapy in B-Cell Lymphoma. Joshua W. D. Tobin, et al. Cells. 2021 May;10(5):1152. PMC8151045, F1
Text mining of the figure suggests these Homo sapiens genes: CD4, CD80, CD28
Text mining of the figure suggests these Mus musculus genes: Cd4, ag, Cd80, Cd28

Caption: Programmed Death-1 Signaling Axis The PD-1/PD-L1/PD-L2 checkpoint pathway renders tumor cells resistant to T-cell immune attack. Ligation of T-cell PD-1 by PD-L1 or PD-L2 which are present on tumor cells or antigen presenting cell. PD-1 ligation dephosphorylates multiple members of the TCR signaling pathway attenuating TCR and CD28 signaling and promoting T-cell anergy and functional exhaustion. PD-1, programmed death-1; PD-L1, PD ligand-1; PD-L2, PD ligand-2; MHC, major histocompatibility complex; TCR, T-cell receptor.
